Curated chemical-gene interactions, Comparative Toxicogenomics Database
Organism: Homo sapiens

Interactions in context:
- [Mycotoxins co-treated with the compound] results in decreased activity of TOP2A protein (PMID 26894873)

Effects on cell and tissue processes:
- Chalcones inhibits the reaction [[tert-Butylhydroperoxide results in decreased chemical homeostasis] which results in increased abundance of the compound], in Serum (PMID 32289290)
- [Chalcones results in increased chemical homeostasis] which results in decreased abundance of the compound, in Serum (PMID 32289290)
- [tert-Butylhydroperoxide results in decreased chemical homeostasis] which results in increased abundance of the compound, in Serum (PMID 32289290)
- [[Mycotoxins co-treated with the compound] results in decreased activity of TOP2A protein] which results in increased DNA catabolic process, endonucleolytic (PMID 26894873)
- [Mycotoxins co-treated with the compound] results in increased DNA catabolic process, endonucleolytic (PMID 26894873)

Compound: Oxidants (MeSH D016877)
